Ortholog: tumor necrosis factor receptor superfamily member 13C
KEGG ortholog K05151
Symbol: TNFRSF13C, BAFFR, CD268

Pathways
Cytokine-cytokine receptor interaction (map04060)
NF-kappa B signaling pathway (map04064)
Intestinal immune network for IgA production (map04672)
Human T-cell leukemia virus 1 infection (map05166)
Primary immunodeficiency (map05340)

Diseases
Common variable immunodeficiency (H00088)

Functional classification
KEGG Orthology (KO) > Brite Hierarchies > Protein families: signaling and cellular processes > Cytokine receptors
KEGG Orthology (KO) > Brite Hierarchies > Protein families: signaling and cellular processes > CD molecules
Cytokine receptors > Tumor necrosis factor receptors > TNF receptor superfamily
CD molecules > Proteins

Genes in model organisms
Homo sapiens (human): TNFRSF13C
Mus musculus (house mouse): Tnfrsf13c
Rattus norvegicus (rat): Tnfrsf13c

References
Thompson JS et al. BAFF-R, a newly identified TNF receptor that specifically interacts with BAFF. Science 293:2108-11 (2001) doi:10.1126/science.1061965
